N-Formylmethionine Leucyl-Phenylalanine
Rattus norvegicus, Comparative Toxicogenomics Database, MeSH D009240

N-Formylmethionine Leucyl-Phenylalanine affects the localization of protein:
- Ncf1, Ncf2, Ncf4 (PMID 19445920)

N-Formylmethionine Leucyl-Phenylalanine results in increased activity of protein:
- Akt1, Rac1 (PMID 19445920)

N-Formylmethionine Leucyl-Phenylalanine results in increased secretion of protein:
- Gusb, Lyz2 (PMID 9545557)

N-Formylmethionine Leucyl-Phenylalanine results in increased phosphorylation of protein:
- Ncf1, Pak2 (PMID 19445920)

N-Formylmethionine Leucyl-Phenylalanine results in decreased activity of protein:
- Rac2 (PMID 19445920)

Interactions in context:
- 2-benzyl-3-(4-hydroxymethylphenyl)indazole inhibits the reaction [N-Formylmethionine Leucyl-Phenylalanine promotes the reaction [AKT1 protein binds to NCF1 protein]] (PMID 19445920)
- 2-benzyl-3-(4-hydroxymethylphenyl)indazole inhibits the reaction [N-Formylmethionine Leucyl-Phenylalanine results in increased activity of AKT1 protein] (PMID 19445920)
- N-Formylmethionine Leucyl-Phenylalanine promotes the reaction [AKT1 protein binds to NCF1 protein] (PMID 19445920)
- 2-benzyl-3-(4-hydroxymethylphenyl)indazole inhibits the reaction [[N-Formylmethionine Leucyl-Phenylalanine results in increased phosphorylation of NCF1 protein] promotes the reaction [NCF1 protein binds to CYBA protein]] (PMID 19445920)
- [N-Formylmethionine Leucyl-Phenylalanine results in increased phosphorylation of NCF1 protein] promotes the reaction [NCF1 protein binds to CYBA protein] (PMID 19445920)
- N-Formylmethionine Leucyl-Phenylalanine results in increased phosphorylation of and results in increased activity of MAPK1 protein (PMID 17560994)
- Resveratrol inhibits the reaction [N-Formylmethionine Leucyl-Phenylalanine results in increased phosphorylation of MAPK1 protein] (PMID 16212921)
- N-Formylmethionine Leucyl-Phenylalanine results in increased phosphorylation of and results in increased activity of MAPK3 protein (PMID 17560994)
- Resveratrol inhibits the reaction [N-Formylmethionine Leucyl-Phenylalanine results in increased phosphorylation of MAPK3 protein] (PMID 16212921)
- MAPK8 protein affects the reaction [N-Formylmethionine Leucyl-Phenylalanine results in increased abundance of Reactive Oxygen Species] (PMID 17560994)
- N-Formylmethionine Leucyl-Phenylalanine results in increased phosphorylation of and results in increased activity of MAPK8 protein (PMID 17560994)
- 2-benzyl-3-(4-hydroxymethylphenyl)indazole inhibits the reaction [N-Formylmethionine Leucyl-Phenylalanine affects the localization of NCF1 protein] (PMID 19445920)
- 2-benzyl-3-(4-hydroxymethylphenyl)indazole inhibits the reaction [N-Formylmethionine Leucyl-Phenylalanine promotes the reaction [NCF1 protein binds to PAK1 protein]] (PMID 19445920)
- 2-benzyl-3-(4-hydroxymethylphenyl)indazole inhibits the reaction [N-Formylmethionine Leucyl-Phenylalanine results in increased phosphorylation of NCF1 protein] (PMID 19445920)
- N-Formylmethionine Leucyl-Phenylalanine promotes the reaction [NCF1 protein binds to PAK1 protein] (PMID 19445920)
- 2-benzyl-3-(4-hydroxymethylphenyl)indazole inhibits the reaction [N-Formylmethionine Leucyl-Phenylalanine affects the localization of NCF2 protein] (PMID 19445920)
- 2-benzyl-3-(4-hydroxymethylphenyl)indazole inhibits the reaction [N-Formylmethionine Leucyl-Phenylalanine affects the localization of NCF4 protein] (PMID 19445920)
- 2-benzyl-3-(4-hydroxymethylphenyl)indazole inhibits the reaction [N-Formylmethionine Leucyl-Phenylalanine affects the localization of and results in increased phosphorylation of PAK1 protein] (PMID 19445920)
- N-Formylmethionine Leucyl-Phenylalanine affects the localization of and results in increased activity of PAK1 protein (PMID 19445920)
- 2-benzyl-3-(4-hydroxymethylphenyl)indazole inhibits the reaction [N-Formylmethionine Leucyl-Phenylalanine results in increased phosphorylation of PAK2 protein] (PMID 19445920)
- PLD1 protein affects the reaction [N-Formylmethionine Leucyl-Phenylalanine results in increased abundance of Reactive Oxygen Species] (PMID 17560994)
- 2-benzyl-3-(4-hydroxymethylphenyl)indazole inhibits the reaction [N-Formylmethionine Leucyl-Phenylalanine affects the localization of and results in increased phosphorylation of PRKCA protein] (PMID 19445920)
- N-Formylmethionine Leucyl-Phenylalanine affects the localization of and results in increased phosphorylation of PRKCA protein (PMID 19445920)
- 2-benzyl-3-(4-hydroxymethylphenyl)indazole inhibits the reaction [N-Formylmethionine Leucyl-Phenylalanine affects the localization of and results in increased phosphorylation of PRKCB protein] (PMID 19445920)
- N-Formylmethionine Leucyl-Phenylalanine affects the localization of and results in increased phosphorylation of PRKCB protein (PMID 19445920)
- 2-benzyl-3-(4-hydroxymethylphenyl)indazole inhibits the reaction [N-Formylmethionine Leucyl-Phenylalanine affects the localization of and results in increased phosphorylation of PRKCD protein] (PMID 19445920)
- N-Formylmethionine Leucyl-Phenylalanine affects the localization of and results in increased phosphorylation of PRKCD protein (PMID 19445920)
- 2-benzyl-3-(4-hydroxymethylphenyl)indazole inhibits the reaction [N-Formylmethionine Leucyl-Phenylalanine affects the localization of and results in increased phosphorylation of PRKCZ protein] (PMID 19445920)
- N-Formylmethionine Leucyl-Phenylalanine affects the localization of and results in increased phosphorylation of PRKCZ protein (PMID 19445920)
- 2-benzyl-3-(4-hydroxymethylphenyl)indazole inhibits the reaction [N-Formylmethionine Leucyl-Phenylalanine results in increased activity of RAC1 protein] (PMID 19445920)
- 2-benzyl-3-(4-hydroxymethylphenyl)indazole inhibits the reaction [N-Formylmethionine Leucyl-Phenylalanine results in decreased activity of RAC2 protein] (PMID 19445920)

Effects on cell and tissue processes:
- Celecoxib inhibits the reaction [N-Formylmethionine Leucyl-Phenylalanine results in increased leukocyte chemotaxis] (PMID 18823975)
- Indomethacin inhibits the reaction [N-Formylmethionine Leucyl-Phenylalanine results in increased leukocyte chemotaxis] (PMID 18823975)
- N-Formylmethionine Leucyl-Phenylalanine results in increased leukocyte chemotaxis, in Neutrophils (PMID 3037731)
- N-Formylmethionine Leucyl-Phenylalanine results in increased leukocyte chemotaxis (PMID 18823975)
- Nicotine promotes the reaction [N-Formylmethionine Leucyl-Phenylalanine results in increased leukocyte chemotaxis], in Neutrophils (PMID 3037731)
- cyanoginosin-LA promotes the reaction [N-Formylmethionine Leucyl-Phenylalanine results in increased positive regulation of neutrophil chemotaxis], in Neutrophils, Cells, Cultured (PMID 19360947)
- cyanoginosin LR promotes the reaction [N-Formylmethionine Leucyl-Phenylalanine results in increased positive regulation of neutrophil chemotaxis], in Neutrophils, Cells, Cultured (PMID 19360947)
- microcystin YR promotes the reaction [N-Formylmethionine Leucyl-Phenylalanine results in increased positive regulation of neutrophil chemotaxis], in Neutrophils, Cells, Cultured (PMID 19360947)
- N-Formylmethionine Leucyl-Phenylalanine results in increased positive regulation of neutrophil chemotaxis, in Neutrophils, Cells, Cultured (PMID 19360947)
- 2-benzyl-3-(4-hydroxymethylphenyl)indazole inhibits the reaction [N-Formylmethionine Leucyl-Phenylalanine results in increased positive regulation of neutrophil migration], in Neutrophils (PMID 19445920)
- N-Formylmethionine Leucyl-Phenylalanine results in increased positive regulation of neutrophil migration, in Neutrophils (PMID 19445920)
- 2-benzyl-3-(4-hydroxymethylphenyl)indazole inhibits the reaction [[N-Formylmethionine Leucyl-Phenylalanine results in increased positive regulation of superoxide anion generation] which results in increased abundance of Superoxides], in Neutrophils (PMID 19445920)
- [N-Formylmethionine Leucyl-Phenylalanine results in increased positive regulation of superoxide anion generation] which results in increased abundance of Superoxides, in Neutrophils (PMID 19445920)
- 15(S)-15-methylprostaglandin E1 inhibits the reaction [N-Formylmethionine Leucyl-Phenylalanine results in increased regulation of membrane potential], in Neutrophils (PMID 6331525)
- Epoprostenol inhibits the reaction [N-Formylmethionine Leucyl-Phenylalanine results in increased regulation of membrane potential], in Neutrophils (PMID 6331525)
- N-Formylmethionine Leucyl-Phenylalanine results in increased regulation of membrane potential, in Neutrophils (PMID 6331525)
